trans-heptaprenyl diphosphate (cpd16218) in ModelSEED biochemistry

Formed in:
- 4 Isopentenyldiphosphate + Farnesyldiphosphate <=> 4 PPi + trans-heptaprenyl diphosphate (rxn11242)
Consumed in:
- 1-4-Dihydroxy-2-naphthoate + trans-heptaprenyl diphosphate <=> CO2 + PPi + 2dmmq7 (rxn11247)